YNL146W (SGD:S000005090)
Organism: Saccharomyces cerevisiae S288C
Type: Gene Ontology causal activity model

Annotated activities:
- YNL146W has no recorded biological process [no data found: GO_REF:0000015]
- YNL146W has no recorded molecular function [no data found: GO_REF:0000015]
Other statements:
- YNL146W (located in endoplasmic reticulum) [high throughput direct assay: PMID 14562095]